Pyruvate fermentation to lactate in Thermoanaerobacter pseudethanolicus (strain ATCC 33223 / 39E) (Clostridium thermohydrosulfuricum)

Class: Fermentation

Sub-pathway: (S)-lactate from pyruvate
Step 1 of 1: L-lactate dehydrogenase, gene ldh (Teth39_1997), UniProt B0KDA4, EC 1.1.1.27
  (S)-lactate + NAD(+) = pyruvate + NADH + H(+) [RHEA:23444]
  Regulation: Allosterically activated by fructose 1,6-bisphosphate (FBP).
  Location: Cytoplasm
  Evidence for the pathway: by sequence model
